Relations of Homo sapiens SZRD1 in Comparative Toxicogenomics Database, through Pathway Commons
This database curates links between chemicals and genes. Its gene-to-gene pairs are inferred by rule, often only because both genes are linked to the same chemical, so the cited papers may not show a direct effect.

SZRD1 has its expression controlled by INS [PMID 28628672].
SZRD1 is affected by (+)-catechin [PMID 24763279]; 3-isobutyl-1-methyl-7H-xanthine [PMID 28628672]; Copper [PMID 24690739]; FR900359 [PMID 37730182]; Mercury [PMID 16823088]; all-trans-retinoic acid [PMID 15498508]; aristolochic acid A [PMID 33212167]; benzo[a]pyrene [PMID 27901495]; bisphenol A [PMID 28628672, 31601247]; bisphenol F [PMID 28628672]; caffeine [PMID 35688186]; copper(II) sulfate [PMID 19549813]; cyclosporin A [PMID 25562108]; cylindrospermopsin [PMID 24921660]; dexamethasone [PMID 28628672]; disulfiram [PMID 24690739]; gemcitabine [PMID 17039268]; indometacin [PMID 28628672]; ivermectin [PMID 32959892]; obeticholic acid [PMID 27939613]; paracetamol [PMID 22230336, 29067470]; tamibarotene [PMID 15498508]; torcetrapib [PMID 23228038]; valproic acid [PMID 25979313, 29154799]; vorinostat [PMID 27188386].